Acot12 (MGI:MGI:1921406)
GO-CAM causal activity model. Organism: Mus musculus.

Annotated activities:
- Acot12 has ATP binding [direct assay: PMID 12545200]
- Acot12 has acetyl-CoA hydrolase activity [direct assay: PMID 12545200]
- Acot12 acts causally upstream of or within fatty acid metabolic process [author statement supported by traceable reference: PMID 12545200]
- Acot12 acts causally upstream of or within acetyl-CoA metabolic process [direct assay: PMID 12545200]
Other statements:
- Acot12 (located in cytosol) [author statement supported by traceable reference: PMID 12545200]